Organism: Homo sapiens
EC: 2.7.7.1, 2.7.7.18
Location: Cytoplasm; Golgi apparatus
General function: Involved in nucleotidyltransferase activity
Specific function: Catalyzes the formation of NAD(+) from nicotinamide mononucleotide (NMN) and ATP. Can also use the deamidated form; nicotinic acid mononucleotide (NaMN) as substrate but with a lower efficiency. Cannot use triazofurin monophosphate (TrMP) as substrate. Also catalyzes the reverse reaction, i.e. the pyrophosphorolytic cleavage of NAD(+). For the pyrophosphorolytic activity prefers NAD(+), NADH and NAAD as substrates and degrades nicotinic acid adenine dinucleotide phosphate (NHD) less effectively. Fails to cleave phosphorylated dinucleotides NADP(+), NADPH and NAADP(+).
Domains: CTP_transf_2 (PF01467)

Reactions
reaction R00137 (experimental data)
reaction R03005 (experimental data)

Pathways
NAD(+) biosynthesis; Nicotinate and nicotinamide metabolism (map00760); Nicotinate and nicotinamide metabolism (map00760)

Associated metabolites
Nicotinamide ribotide; NAD; Nicotinic acid mononucleotide; Nicotinic acid adenine dinucleotide; Magnesium; Pyrophosphate; Adenosine triphosphate; NADH; Phosphate

Gene Ontology
Biological process: NAD biosynthetic process; water-soluble vitamin metabolic process
Cellular component: Golgi membrane; late endosome; trans-Golgi network; nucleus
Function: transferase activity, transferring phosphorus-containing groups; catalytic activity; nucleotidyltransferase activity; transferase activity
Molecular function: nicotinamide-nucleotide adenylyltransferase activity; nicotinate-nucleotide adenylyltransferase activity; ATP binding
Process: metabolic process; cellular metabolic process; biosynthetic process; cofactor metabolic process; coenzyme metabolic process; coenzyme biosynthetic process; pyridine nucleotide biosynthetic process; nicotinamide nucleotide biosynthetic process; nad biosynthetic process

References
PMID 15489334, PMID 16710414, PMID 16118205, PMID 17402747, PMID 11318611, PMID 9455484, PMID 12359228, PMID 14516279

Protein: Nicotinamide mononucleotide adenylyltransferase 2 (gene NMNAT2, UniProt Q9BZQ4, HMDBP00338, locus 1q25); also called NMN adenylyltransferase 2, NaMN adenylyltransferase 2, Nicotinate-nucleotide adenylyltransferase 2